Organism: Mus musculus
Source: miRTarBase
Content: experimentally tested microRNA to target interactions; genes are those of the organism named

Weak evidence from HITS-CLIP聽, PMID 24038734 (3):
- Pxdn (peroxidasin)
- Wars1 (tryptophanyl-tRNA synthetase1)
- Map4 (microtubule-associated protein 4)

microRNA: hsa-miR-203a-3p
